Reaction: H(+) (MNXM1) [side 1] + ADP (MNXM40333) [side 1] + Phosphatidylglycerophosphate (ditetradecanoyl, n-C14:0) (MNXM5272) [side 2] + phosphate (MNXM9) [side 1] = ATP (MNXM3) [side 1] + Phosphatidylglycerophosphate (ditetradecanoyl, n-C14:0) (MNXM5272) [side 1] + H2O (WATER) [side 1]
Mass and charge balanced. Transport between compartments.
Compounds:
- H(+) (MNXM1; mnx:PROTON), H, charge 1, SMILES [H+]
- ADP (MNXM40333; chebi:456216), C10H12N5O10P2, charge -3, SMILES NC1=NC=NC2=C1N=CN2[C@@H]1O[C@H](COP(=O)([O-])OP(=O)([O-])[O-])[C@@H](O)[C@H]1O
- Phosphatidylglycerophosphate (ditetradecanoyl, n-C14:0) (MNXM5272; biggM:pgp140), C34H66O13P2, charge -2, SMILES CCCCCCCCCCCCCC(=O)OCC(COP(=O)([O-])OCC(O)COP(=O)([O-])O)OC(=O)CCCCCCCCCCCCC
- phosphate (MNXM9; chebi:43474), HO4P, charge -2, SMILES [H]OP(=O)([O-])[O-]
- ATP (MNXM3; chebi:30616), C10H12N5O13P3, charge -4, SMILES NC1=NC=NC2=C1N=CN2[C@@H]1O[C@H](COP(=O)([O-])OP(=O)([O-])OP(=O)([O-])[O-])[C@@H](O)[C@H]1O
- H2O (WATER; mnx:WATER), H2O, charge 0, SMILES [H]O[H]

The same reaction in each source database:
- BiGG: ADP C10H12N5O10P2 [cytosol] + H+ [cytosol] + Phosphate [cytosol] + Phosphatidylglycerophosphate (ditetradecanoyl, n-C14:0) [periplasm] = ATP C10H12N5O13P3 [cytosol] + H2O H2O [cytosol] + Phosphatidylglycerophosphate (ditetradecanoyl, n-C14:0) [cytosol]
- ModelSEED: H2O [inside] + ATP [inside] + Phosphatidylglycerophosphate ditetradecanoyl [inside] = ADP [inside] + Phosphate [inside] + H+ [inside] + Phosphatidylglycerophosphate ditetradecanoyl [outside]

Names: Phosphatidylglycerophosphate transport via ABC system (n-C14:0, periplasm); phosphatidylglycerophosphate transport via ABC system (n-C14:0, periplasm); PGP140abcpp; phosphatidylglycerophosphate transport via ABC system (n-C14:0)

Source identifiers: BiGG PGP140abcpp, ModelSEED rxn09095
MetaNetX MNXR102551
